Regulation of LTP induction in the hippocampus by NRG1-ErbB4 signaling through suppressing Src enhancement of NMDARs
Dysregulated Src upregulation of NMDA receptor activity: a common link in chronic pain and schizophrenia. Michael W. Salter, et al. FEBS J. ;279(1):2-11. PMC3589551, F2

A model for regulation of LTP induction in the hippocampus by NRG1-ErbB4 signaling through suppressing Src enhancement of NMDARs. The cartoon illustrates induction of LTP by theta burst stimulations under physiological conditions (right), suppressed NRG1-ErbB4 signaling (top) and enhanced NRG1-signaling (bottom). Under physiological conditions, the NRG1-ErbB4 pathway is a partial brake on the induction of LTP as genetic or pharmacological suppression of this pathway increases the magnitude of the potentiation. Gain-of-function of NRG1-ErbB4 signaling may block induction of LTP.

Text mining of the figure suggests these Homo sapiens genes: NRG1, ERBB4, SRC
